Organism: Salmonella newport (strain SL254)

Sub-pathway: CTP from UDP
Step 2 of 2: CTP synthase, gene pyrG (SNSL254_A3169), UniProt B4T484, EC 6.3.4.2
  UTP + L-glutamine + ATP + H2O = CTP + L-glutamate + ADP + phosphate + 2 H(+) [RHEA:26426]
  L-glutamine + H2O = L-glutamate + NH4(+) [RHEA:15889]
  UTP + NH4(+) + ATP = CTP + ADP + phosphate + 2 H(+) [RHEA:16597]
  Regulation: Allosterically activated by GTP, when glutamine is the substrate; GTP has no effect on the reaction when ammonia is the substrate. The allosteric effector GTP functions by stabilizing the protein conformation that binds the tetrahedral intermediate(s) formed during glutamine hydrolysis. Inhibited by the product CTP, via allosteric rather than competitive inhibition.
  Evidence for the pathway: by sequence model

Pathway: CTP biosynthesis via de novo pathway (pyrimidine metabolism) in Salmonella newport (strain SL254).
